Microbial metabolism in diverse environments (KEGG pathway; reactions matched in BKMS-react) (part 3 of 11)

- L-rhamnono-1,4-lactonase (EC 3.1.1.65): L-rhamnono-1,4-lactone + H2O = L-rhamnonate
   note: natural substrates
   ids: KEGG R03772; MetaCyc L-RHAMNONO-14-LACTONASE-RXN; BRENDA BR47927
- 4-hydroxyacetophenone monooxygenase (EC 1.14.13.84): (4-hydroxyphenyl)ethan-1-one + NADPH + H+ + O2 = 4-hydroxyphenyl acetate + NADP+ + H2O
   note: natural substrates
   ids: KEGG R06892; MetaCyc 1.14.13.84-RXN,RXN-13129; SABIO-RK 9071; BRENDA BR48026
- aldehyde ferredoxin oxidoreductase (EC 1.2.7.5); glyceraldehyde-3-phosphate dehydrogenase (ferredoxin) (EC 1.2.7.6): D-glyceraldehyde-3-phosphate + H2O + oxidized ferredoxin = 3-phospho-D-glycerate + 2 H+ + reduced ferredoxin
   note: natural substrates
   ids: KEGG R07159; MetaCyc 1.2.7.6-RXN; SABIO-RK 8631; BRENDA BR48033,BS461077
- thiosulfate sulfurtransferase (EC 2.8.1.1) [Homo sapiens TST; Mus musculus Tst; Saccharomyces cerevisiae S288C RDL2; Escherichia coli K-12 glpE, pspE, ygaP, ynjE; Arabidopsis thaliana STR16, STR18, STR1, STR2]; 3-mercaptopyruvate sulfurtransferase (EC 2.8.1.2) [Homo sapiens MPST; Mus musculus Mpst; Saccharomyces cerevisiae S288C TUM1; Escherichia coli K-12 sseA; Arabidopsis thaliana STR1, STR2]; thiosulfate-thiol sulfurtransferase (EC 2.8.1.3) [Homo sapiens TSTD1]: thiosulfate + cyanide = sulfite + thiocyanate + H+
   note: natural substrates
   ids: KEGG R01931; MetaCyc THIOSULFATE-SULFURTRANSFERASE-RXN; SABIO-RK 7692; BRENDA BR48099
- thiosulfate-dithiol sulfurtransferase (EC 2.8.1.5): thiosulfate + dithioerythritol = sulfite + 4,5-cis-dihydroxy-1,2-dithiacyclohexane (i.e. oxidized dithioerythritol) + sulfide
   note: natural substrates
   ids: KEGG R05072; MetaCyc 2.8.1.5-RXN; BRENDA BR48102
- bromoxynil nitrilase (EC 3.5.5.6); nitrilase (EC 3.5.5.1) [Arabidopsis thaliana NIT1, NIT2, NIT3, NIT4]: 3,5-dibromo-4-hydroxybenzonitrile + 2 H2O = 3,5-dibromo-4-hydroxybenzoate + NH3
   note: natural substrates
   ids: KEGG R04349; MetaCyc 3.5.5.6-RXN; BRENDA BR48304
- pentachlorophenol monooxygenase (EC 1.14.13.50): 3,5-dibromo-4-hydroxybenzonitrile + 2 NADPH + 2 H+ + O2 = 2,6-dibromo-p-hydroquinone + CN- + 2 NADP+ + H2O
   note: natural substrates
   ids: KEGG R07779; BRENDA BS288319
- dichloromethane dehalogenase (EC 4.5.1.3): dichloromethane + H2O = formaldehyde + 2 chloride
   note: natural substrates
   ids: KEGG R00603; MetaCyc DICHLOROMETHANE-DEHALOGENASE-RXN; BRENDA BR48363
-  (EC 1.1.1); alcohol dehydrogenase (EC 1.1.1.1) [Homo sapiens ADH1A, ADH1B, ADH1C, ADH6, ADH7, ADH5; Mus musculus Adh1, Adh7, Adh5; Saccharomyces cerevisiae S288C ADH1, ADH2, ADH3, ADH4, ADH5, SFA1; Escherichia coli K-12 yiaY, adhE, adhP, eutG, frmA; Arabidopsis thaliana ADH1, At1g22430, At1g22440, At1g32780, At1g64710, At4g22110, At5g24760, At5g42250, ADH2]; S-(hydroxymethyl)glutathione dehydrogenase (EC 1.1.1.284) [Homo sapiens ADH5; Mus musculus Adh5; Saccharomyces cerevisiae S288C SFA1; Escherichia coli K-12 frmA; Arabidopsis thaliana ADH2]; formaldehyde dehydrogenase (EC 1.2.1.46) [Homo sapiens ALDH9A1, ALDH2; Mus musculus Aldh9a1, Aldh2; Bacillus subtilis subsp. subtilis str. 168 yycR]: S-(hydroxymethyl)glutathione + NAD+ = S-formylglutathione + NADH + H+
   note: natural substrates
   ids: KEGG R06983; MetaCyc RXN-2962_WOP,RXN0-276; SABIO-RK 7489; BRENDA BR48484_WOP
- S-(hydroxymethyl)glutathione synthase (EC 4.4.1.22); S-(hydroxymethyl)glutathione dehydrogenase (EC 1.1.1.284) [Homo sapiens ADH5; Mus musculus Adh5; Saccharomyces cerevisiae S288C SFA1; Escherichia coli K-12 frmA; Arabidopsis thaliana ADH2]: S-(hydroxymethyl)glutathione = glutathione + formaldehyde
   note: spontaneous   This reaction is accelerated by enzyme ec 4.4.1.22.; natural substrates
   ids: KEGG R06982; MetaCyc RXN-2961; SABIO-RK 7488; BRENDA BR48540
- 3-phenylpropanoate dioxygenase (EC 1.14.12.19) [Escherichia coli K-12 hcaE, hcaF]: 3-phenylpropanoate + NADH + H+ + O2 = 3-(cis-5,6-dihydroxycyclohexa-1,3-dien-1-yl)propanoate + NAD+
   note: HcaA1 HcaA2 HcaC HcaD; natural substrates
   ids: KEGG R06782; MetaCyc HCAMULTI-RXN; BRENDA BR48602
- aliphatic aldoxime dehydratase (EC 4.8.1.2); phenylacetaldoxime dehydratase (EC 4.8.1.4); no enzyme assigned; phenylacetaldehyde oxime monooxygenase (EC 1.14.14.44): (Z)-phenylacetaldehyde oxime = phenylacetonitrile + H2O
   note: the second step of three-step reaction (see R11732, R10041+R07638+R11733); natural substrates
   ids: KEGG R07638; MetaCyc 4.99.1.7-RXN; SABIO-RK 6866; BRENDA BR48646
- 2-hydroxymethylglutarate dehydrogenase (EC 1.1.1.291): (S)-2-hydroxymethylglutarate + NAD+ = 2-formylglutarate + NADH + H+
   note: natural substrates
   ids: KEGG R07985; MetaCyc 1.1.1.291-RXN; SABIO-RK 14710; BRENDA BR48766
- theobromine synthase (EC 2.1.1.159); caffeine synthase (EC 2.1.1.160): S-adenosyl-L-methionine + 7-methylxanthine = S-adenosyl-L-homocysteine + 3,7-dimethylxanthine + H+
   note: natural substrates
   ids: KEGG R07919; MetaCyc RXN-7598; SABIO-RK 14237; BRENDA BR48813
- caffeine synthase (EC 2.1.1.160): S-adenosyl-L-methionine + 3,7-dimethylxanthine = S-adenosyl-L-homocysteine + 1,3,7-trimethylxanthine
   note: natural substrates
   ids: KEGG R07920; MetaCyc RXN-7599; SABIO-RK 14238; BRENDA BR48814
- uroporphyrinogen-III C-methyltransferase (EC 2.1.1.107) [Saccharomyces cerevisiae S288C MET1; Escherichia coli K-12 cysG; Arabidopsis thaliana UPM1; Bacillus subtilis subsp. subtilis str. 168 nasF, sumT]: 2 S-adenosyl-L-methionine + uroporphyrinogen III = 2 S-adenosyl-L-homocysteine + precorrin-2
   note: multifunctional enzyme: siroheme synthase: uroporphyrinogen III methyltransferase (R03194+R03947+R02864)   subsequently R03947   two-step reaction (R07237+R07238); natural substrates
   ids: KEGG R03194; MetaCyc RXN-13403; SABIO-RK 3023; BRENDA BR51020
-  (EC 2.1.1): 1-Hydroxypyrene + S-Adenosyl-L-methionine <=> 1-Methoxypyrene + S-Adenosyl-L-homocysteine
   note: 1-hydroxypyrene methyltransferase; natural substrates
   ids: KEGG R09177
- 3-hexulose-6-phosphate synthase (EC 4.1.2.43) [Bacillus subtilis subsp. subtilis str. 168 hxlA]: D-arabino-hex-3-ulose 6-phosphate = D-ribulose 5-phosphate + formaldehyde
   note: natural substrates
   ids: KEGG R05338; MetaCyc R10-RXN; SABIO-RK 561; BRENDA BR48972
- 6-phospho-3-hexuloisomerase (EC 5.3.1.27) [Bacillus subtilis subsp. subtilis str. 168 hxlB]: D-arabino-hex-3-ulose 6-phosphate = D-fructose 6-phosphate
   note: natural substrates
   ids: KEGG R05339; MetaCyc R12-RXN; SABIO-RK 560; BRENDA BR48975
-  (EC 4.2.1); methanogen homoaconitase (EC 4.2.1.114); homoaconitate hydratase (EC 4.2.1.36) [Saccharomyces cerevisiae S288C LYS4]; no enzyme assigned: (R)-2-hydroxybutane-1,2,4-tricarboxylate = (Z)-but-1-ene-1,2,4-tricarboxylate + H2O
   note: first step of two-step reaction (see R09720, R03444+R04371); natural substrates
   ids: KEGG R03444; MetaCyc RXN3O-1983; SABIO-RK 3238; BRENDA BR49014,BS1972
- ethylmalonyl-CoA mutase (EC 5.4.99.63): (2R)-ethylmalonyl-CoA = (2S)-methylsuccinyl-CoA
   note: (2R)-ethylmalonyl-CoA mutase; natural substrates
   ids: KEGG R09292; MetaCyc RXN-8958; BRENDA BR49022
-  (EC 1.7.1); xenobiotic reductase B (EC 1.7.1.B1); aromatic nitroreductase [NAD(P)H] (EC 1.7.1.B2); aromatic nitroreductase [NADPH] (EC 1.7.1.B3);  (EC 1): 2,4,6-trinitrotoluene + 2 NADPH + 2 H+ = N-hydroxy-4-methyl-3,5-dinitroaniline + 2 NADP+ + H2O
   note: nitrobenzene nitroreductase; natural substrates
   ids: KEGG R08014; MetaCyc RXN1G01-60; BRENDA BR49075,BS440083
- aromatic nitroreductase [NAD(P)H] (EC 1.7.1.B2);  (EC 1): 2,4,6-trinitrotoluene + NADH + H+ = 4-hydroxyamino-2,6-dinitrotoluene + NAD+ + H2O
   note: nitroreductase; natural substrates
   ids: KEGG R08017; BRENDA BS440081
- 2-phospho-L-lactate guanylyltransferase (EC 2.7.7.68): (2S)-2-phospholactate + GTP = (2S)-lactyl-2-diphospho-5'-guanosine + diphosphate
   note: natural substrates
   ids: KEGG R09397; MetaCyc RXN-21088; SABIO-RK 13214; BRENDA BR49188
- carbazole 1,9a-dioxygenase (EC 1.14.12.22): 9H-carbazole + NADH + H+ + O2 = 2'-aminobiphenyl-2,3-diol + NAD+
   note: NADPH (see R09512); natural substrates
   ids: KEGG R05414; MetaCyc RXN-11511_WOP; BRENDA BR49375_WOP
- caffeine dehydrogenase (EC 1.17.5.2): caffeine + ubiquinone + H2O = 1,3,7-trimethylurate + ubiquinol
   note: natural substrates
   ids: KEGG R07980; MetaCyc RXN-11523; BRENDA BR49384
- 7-methylxanthine demethylase (EC 1.14.13.128); methylxanthine N1-demethylase (EC 1.14.13.178): caffeine + O2 + NADPH + H+ = theobromine + NADP+ + H2O + formaldehyde
   note: natural substrates
   ids: KEGG R07956; MetaCyc RXN-11513; BRENDA BR50577
- 7-methylxanthine demethylase (EC 1.14.13.128); methylxanthine N1-demethylase (EC 1.14.13.178): caffeine + O2 + NADH + H+ = theobromine + NAD+ + H2O + formaldehyde
   note: natural substrates
   ids: KEGG R07955; MetaCyc RXN-11513_WOP; BRENDA BR50577_WOP
- 7-methylxanthine demethylase (EC 1.14.13.128); methylxanthine N3-demethylase (EC 1.14.13.179): caffeine + O2 + NADH + H+ = 1,7-dimethylxanthine + NAD+ + H2O + formaldehyde
   note: natural substrates
   ids: KEGG R07954; MetaCyc RXN-13106_WOP; BRENDA BS411830
-  (EC 1.14.13);  (EC 1.13.12): Caffeine + NADH + H+ + Oxygen <=> Theophylline + NAD+ + Formaldehyde + H2O
   note: caffeine demethylase; natural substrates
   ids: KEGG R07971; MetaCyc RXN-22517_WOP
- crotonyl-CoA carboxylase/reductase (EC 1.3.1.85): (2S)-ethylmalonyl-CoA + NADP+ = (E)-but-2-enoyl-CoA + CO2 + NADPH + H+
   note: crotonyl-CoA carboxylase/reductase; natural substrates
   ids: KEGG R09291; MetaCyc RXN-8957; BRENDA BR49400
- 3-(cis-5,6-dihydroxycyclohexa-1,3-dien-1-yl)propanoate dehydrogenase (EC 1.3.1.87) [Escherichia coli K-12 hcaB]: (2E)-3-(cis-5,6-dihydroxycyclohexa-1,3-dien-1-yl)prop-2-enoate + NAD+ = (2E)-3-(2,3-dihydroxyphenyl)prop-2-enoate + NADH + H+
   note: natural substrates
   ids: KEGG R06785; MetaCyc RXN-12071; BRENDA BR49570
- nitric oxide reductase [NAD(P)+, nitrous oxide-forming] (EC 1.7.1.14); nitric oxide reductase (cytochrome c) (EC 1.7.2.5): N2O + NAD+ + H2O = 2 NO + NADH + H+
   note: NADPH (see R09446)   P450nor; natural substrates
   ids: KEGG R02492; MetaCyc RXN-12112_WOP,RXN-14138; SABIO-RK 2422; BRENDA BR49574_WOP
- 3-(3-hydroxyphenyl)propanoate hydroxylase (EC 1.14.13.127) [Escherichia coli K-12 mhpA]: 3-(3-hydroxyphenyl)propanoate + NADH + H+ + O2 = 3-(2,3-dihydroxyphenyl)propanoate + H2O + NAD+
   note: natural substrates
   ids: KEGG R06786; MetaCyc MHPHYDROXY-RXN; BRENDA BR49599
- 3-(3-hydroxyphenyl)propanoate hydroxylase (EC 1.14.13.127) [Escherichia coli K-12 mhpA]: (2E)-3-(3-hydroxyphenyl)prop-2-enoate + NADH + H+ + O2 = (2E)-3-(2,3-dihydroxyphenyl)prop-2-enoate + H2O + NAD+
   note: natural substrates
   ids: KEGG R06787; MetaCyc RXN-10040; BRENDA BR49600
- 4-hydroxy-4-methyl-2-oxoglutarate aldolase (EC 4.1.3.17) [Saccharomyces cerevisiae S288C YER010C; Arabidopsis thaliana At3g02770, At5g16450, At5g56260]; 4-carboxy-4-hydroxy-2-oxoadipate aldolase (EC 4.1.3.B3): 4-carboxy-4-hydroxy-2-oxoadipate = oxaloacetate + pyruvate
   note: natural substrates
   ids: KEGG R00350; MetaCyc RXN-2464; SABIO-RK 823; BRENDA BR49932
- 4-oxalomesaconate hydratase (EC 4.2.1.83): 4-Carboxy-4-hydroxy-2-oxoadipate <=> (1E)-4-Oxobut-1-ene-1,2,4-tricarboxylate + H2O
   note: natural substrates
   ids: KEGG R04478
- trimethylamine monooxygenase (EC 1.14.13.148) [Homo sapiens FMO1, FMO3; Mus musculus Fmo1, Fmo3]; flavin-containing monooxygenase (EC 1.14.13.8) [Homo sapiens FMO1, FMO3, FMO5; Mus musculus Fmo1, Fmo3, Fmo5]: N,N,N-trimethylamine + NADPH + H+ + O2 = N,N,N-trimethylamine N-oxide + NADP+ + H2O
   note: natural substrates
   ids: KEGG R05623; MetaCyc RXN-12900; SABIO-RK 12494; BRENDA BR49983
- 4-sulfomuconolactone hydrolase (EC 3.1.1.92): 4-sulfomuconolactone + H2O = maleylacetate + sulfite
   note: sulfolactone hydrolase; natural substrates
   ids: KEGG R05420; MetaCyc RXN-9733; BRENDA BR50133
- 6-hydroxypseudooxynicotine dehydrogenase (EC 1.5.99.14): 1-(6-hydroxypyridin-3-yl)-4-(methylamino)butan-1-one + acceptor + H2O = 1-(2,6-dihydroxypyridin-3-yl)-4-(methylamino)butan-1-one + reduced acceptor
   note: natural substrates, generic
   ids: KEGG R07514; MetaCyc R162-RXN; BRENDA BR50155
- hydroquinone 1,2-dioxygenase (EC 1.13.11.66): benzene-1,4-diol + O2 = (2Z,4E)-4-hydroxy-6-oxohexa-2,4-dienoate
   note: natural substrates
   ids: KEGG R05246; MetaCyc RXN-8740; BRENDA BR50250,BS420786
- (S)-ureidoglycine aminohydrolase (EC 3.5.3.26) [Escherichia coli K-12 allE; Arabidopsis thaliana UGLYAH]: (S)-2-ureidoglycine + H2O = (S)-ureidoglycolate + NH3
   note: natural substrates
   ids: KEGG R05554; MetaCyc URUR-RXN; BRENDA BR50460
- 7-methylxanthine demethylase (EC 1.14.13.128); methylxanthine N1-demethylase (EC 1.14.13.178): paraxanthine + O2 + NADPH + H+ = 7-methylxanthine + NADP+ + H2O + formaldehyde
   note: natural substrates
   ids: KEGG R07958; MetaCyc RXN-11517; BRENDA BR50579
- 7-methylxanthine demethylase (EC 1.14.13.128); methylxanthine N1-demethylase (EC 1.14.13.178): paraxanthine + O2 + NADH + H+ = 7-methylxanthine + NAD+ + H2O + formaldehyde
   note: natural substrates
   ids: KEGG R07957; MetaCyc RXN-11517_WOP; BRENDA BR50579_WOP
- acetaldehyde dehydrogenase (acetylating) (EC 1.2.1.10) [Escherichia coli K-12 mhpF, adhE, eutE]; methylmalonate-semialdehyde dehydrogenase (CoA-acylating) (EC 1.2.1.27) [Homo sapiens ALDH6A1; Mus musculus Aldh6a1; Arabidopsis thaliana ALDH6B2; Bacillus subtilis subsp. subtilis str. 168 iolA]; butanal dehydrogenase (EC 1.2.1.57); propanal dehydrogenase (CoA-propanoylating) (EC 1.2.1.87): propanal + CoA + NAD+ = propanoyl-CoA + NADH + H+
   note: natural substrates
   ids: KEGG R09097; MetaCyc RXN-12736; SABIO-RK 10853; BRENDA BR50602
- malyl-CoA lyase (EC 4.1.3.24): (2R,3S)-2-methylmalyl-CoA = propanoyl-CoA + glyoxylate
   note: natural substrates
   ids: KEGG R00934; MetaCyc RXN-8961; SABIO-RK 1252; BRENDA BR50832
- 2-methylfumaryl-CoA hydratase (EC 4.2.1.148); 3-methylfumaryl-CoA hydratase (EC 4.2.1.153): (2R,3S)-2-methylmalyl-CoA = 2-methylfumaryl-CoA + H2O
   note: natural substrates
   ids: KEGG R05076; MetaCyc RXN-8960; BRENDA BR51001
- 3D-(3,5/4)-trihydroxycyclohexane-1,2-dione acylhydrolase (ring-opening) (EC 3.7.1.22) [Bacillus subtilis subsp. subtilis str. 168 iolD]: 3D-3,5/4-trihydroxycyclohexa-1,2-dione + H2O = 5-deoxy-D-glucuronate
   note: natural substrates
   ids: KEGG R08603; MetaCyc RXN-14149; BRENDA BR50997
- 3-hydroxypropionyl-CoA dehydratase (EC 4.2.1.116); short-chain-enoyl-CoA hydratase (EC 4.2.1.150); enoyl-CoA hydratase (EC 4.2.1.17) [Homo sapiens HADHA, ECHS1, EHHADH; Mus musculus Hadha, Echs1, Ehhadh; Escherichia coli K-12 fadB, fadJ, paaF; Arabidopsis thaliana AIM1, ECHIA, At4g16800, MFP2; Bacillus subtilis subsp. subtilis str. 168 fadB]; medium-chain acyl-CoA dehydrogenase (EC 1.3.8.7) [Homo sapiens ACAD9, ACADL, ACADM; Mus musculus Acad9, Acadl, Acadm; Escherichia coli K-12 fadE]: a short-chain (3S)-3-hydroxyacyl-CoA = a short-chain trans-2-enoyl-CoA + H2O
   note: natural substrates
   ids: KEGG R03026; MetaCyc RXN-11667,RXN-15014; SABIO-RK 2876; BRENDA BR51003
- 4-hydroxybutyrate-CoA ligase (AMP-forming) (EC 6.2.1.40): ATP + 4-hydroxybutanoate + CoA = AMP + diphosphate + 4-hydroxybutanoyl-CoA
   note: natural substrates
   ids: KEGG R09279; MetaCyc RXN-9092; BRENDA BR51010
-  (EC 1.1.1); glucuronate reductase (EC 1.1.1.19) [Homo sapiens AKR1A1; Mus musculus Akr1a1]; alcohol dehydrogenase (NADP+) (EC 1.1.1.2) [Homo sapiens AKR1A1, AKR7A3; Mus musculus Akr1a1; Saccharomyces cerevisiae S288C ADH6, ADH7, YPR1; Escherichia coli K-12 ahr, dkgA, dkgB, gpr, yahK, yeaE, yqhD]; glyoxylate reductase (EC 1.1.1.26) [Saccharomyces cerevisiae S288C GOR1]; 4-hydroxybutyrate dehydrogenase (EC 1.1.1.61) [Escherichia coli K-12 yihU]; glyoxylate reductase (NADP+) (EC 1.1.1.79) [Homo sapiens GRHPR; Mus musculus Grhpr; Saccharomyces cerevisiae S288C GOR1; Escherichia coli K-12 ghrA, ghrB; Arabidopsis thaliana GLYR1, GLYR2, HPR2, HPR3]; succinate semialdehyde reductase (NADPH) (EC 1.1.1.B47);  (EC 1.1.1.co): 4-hydroxybutanoate + NADP+ = succinate semialdehyde + NADPH + H+
   note: natural substrates
   ids: KEGG R09281; MetaCyc RXN-11002; SABIO-RK 10705; BRENDA BR51069
- 2-methylfumaryl-CoA hydratase (EC 4.2.1.148); 3-methylfumaryl-CoA hydratase (EC 4.2.1.153): (S)-citramalyl-CoA = 3-methylfumaryl-CoA + H2O
   note: natural substrates
   ids: KEGG R09282; MetaCyc RXN-8965; BRENDA BR51057
- 2,4-dinitrotoluene dioxygenase (EC 1.14.12.24): 2,4-dinitrotoluene + NADH + O2 = 4-methyl-5-nitrocatechol + nitrite + NAD+
   note: natural substrates
   ids: KEGG R09233; MetaCyc RXN-8820; BRENDA BR51493
-  (EC 1.7.1): 2,4-Dinitrotoluene + 3 NADH + 3 H+ <=> 2-Amino-4-nitrotoluene + 3 NAD+ + 2 H2O
   note: NADH nitroreductase; natural substrates
   ids: KEGG R09231
-  (EC 1.7.1): 2,4-Dinitrotoluene + 3 NADH + 3 H+ <=> 4-Amino-2-nitrotoluene + 3 NAD+ + 2 H2O
   note: NADH nitroreductase; natural substrates
   ids: KEGG R09232
-  (EC 1.7.1): 2,4-Dinitrotoluene + 3 NADPH + 3 H+ <=> 2-Amino-4-nitrotoluene + 3 NADP+ + 2 H2O
   note: NADPH nitroreductase; natural substrates
   ids: KEGG R09241
-  (EC 1.7.1): 2,4-Dinitrotoluene + 3 NADPH + 3 H+ <=> 4-Amino-2-nitrotoluene + 3 NADP+ + 2 H2O
   note: NADPH nitroreductase; natural substrates
   ids: KEGG R09242
- resorcinol 4-hydroxylase (NADPH) (EC 1.14.13.219): resorcinol + NADPH + H+ + O2 = hydroxyquinol + NADP+ + H2O
   note: natural substrates
   ids: KEGG R05249; MetaCyc RXN-17557; BRENDA BR51694
- p-cumate 2,3-dioxygenase (EC 1.14.12.25): p-cumate + NADH + H+ + O2 = (2R,3S)-2,3-dihydroxy-2,3-dihydro-p-cumate + NAD+
   note: p-cumate 2,3-dioxygenase; natural substrates
   ids: KEGG R05247; MetaCyc RXN-664; BRENDA BR51797
- ectoine hydroxylase (EC 1.14.11.55): ectoine + 2-oxoglutarate + O2 = 5-hydroxyectoine + succinate + CO2
   note: natural substrates
   ids: KEGG R08050; MetaCyc RXN-18394; BRENDA BR51933
- atrazine chlorohydrolase (EC 3.8.1.8); melamine deaminase (EC 3.5.4.45): melamine + H2O = ammeline + NH3
   note: melamine aminohydrolase, TriA; natural substrates
   ids: KEGG R06968; MetaCyc RXN-8015; BRENDA BR51992
- nitrobenzene nitroreductase (EC 1.7.1.16); no enzyme assigned: N-phenylhydroxylamine + NADP+ = nitrosobenzene + NADPH + H+
   note: nitrobenzene nitroreductase, nbzA   the first step of two-step reaction (see R11744, R05400+R05401); natural substrates
   ids: KEGG R05400; MetaCyc RXN-18437; BRENDA BR52028
- p-cymene methyl-monooxygenase (EC 1.14.15.25): p-cymene + O2 + 2 reduced ferredoxin [iron-sulfur] cluster + 2 H+ = 4-isopropylbenzyl alcohol + 2 oxidized ferredoxin [iron-sulfur] cluster + H2O
   note: natural substrates, generic, protein
   ids: KEGG R05266; MetaCyc RXN-661; BRENDA BR52307
-  (EC 1.14.13); toluene methyl-monooxygenase (EC 1.14.15.26): toluene + O2 + 2 reduced ferredoxin [iron-sulfur] cluster + 2 H+ = benzyl alcohol + 2 oxidized ferredoxin [iron-sulfur] cluster + H2O
   note: Oxidized ferredoxin is re-reduced by NADH (see R05875); natural substrates, generic, protein
   ids: KEGG R02550; MetaCyc TOLUENE-SIDE-CHAIN-MONOOXYGENASE-RXN; BRENDA BR52308
- toluene methyl-monooxygenase (EC 1.14.15.26): p-xylene + O2 + 2 reduced ferredoxin [iron-sulfur] cluster + 2 H+ = 4-methylbenzyl alcohol + 2 oxidized ferredoxin [iron-sulfur] cluster + H2O
   note: natural substrates, generic, protein
   ids: KEGG R05288; MetaCyc RXN-8579; BRENDA BR52309
- toluene methyl-monooxygenase (EC 1.14.15.26): m-xylene + O2 + 2 reduced ferredoxin [iron-sulfur] cluster + 2 H+ = 3-methylbenzyl alcohol + 2 oxidized ferredoxin [iron-sulfur] cluster + H2O
   note: xylene monooxygenase; natural substrates, generic, protein
   ids: KEGG R05443; MetaCyc RXN-8578; BRENDA BR52310
- toluene methyl-monooxygenase (EC 1.14.15.26): o-xylene + O2 + 2 reduced ferredoxin [iron-sulfur] cluster + 2 H+ = 2-methylbenzyl alcohol + 2 oxidized ferredoxin [iron-sulfur] cluster + H2O
   note: xylene monooxygenase; natural substrates, protein
   ids: KEGG R05442; BRENDA BS443800
- no enzyme assigned; spontaneous reaction (EC 0.0.0.0): 3-hydroxy-cis,cis-muconate = 4-oxohex-2-enedioate
   note: natural substrates
   ids: KEGG R03892; MetaCyc RXN-9922; BRENDA BR52878
- lanthanide-dependent methanol dehydrogenase (EC 1.1.2.10); methanol dehydrogenase (cytochrome c) (EC 1.1.2.7);  (EC 1.1.2.e): methanol + 2 oxidized cytochrome cL = formaldehyde + 2 reduced cytochrome cL
   note: A periplasmic quinoprotein alcohol dehydrogenase that only occurs in methylotrophic bacteria. It uses the novel specific cytochrome cL as acceptor. Acts on a wide range of primary alcohols, including ethanol, duodecanol, chloroethanol, cinnamyl alcohol, and also formaldehyde. Activity is stimulated by ammonia or methylamine. It is usually assayed with phenazine methosulphate. Like all other quinoprotein alcohol dehydrogenases it has an 8-bladed 'propeller' structure, a calcium ion bound to the PQQ in the active site and an unusual disulphide ring structure in close proximity to the PQQ. It differs from |FRAME: RXN-11333 "EC 1.1.2.8, alcohol dehydrogenase (cytochrome c)"|, in having a high affinity for methanol and in having a second essential small subunit (no known function).; natural substrates, generic, protein
   ids: KEGG R01146; MetaCyc RXN-2861; BRENDA BR52964,BS424903
- methanol dehydrogenase (cytochrome c) (EC 1.1.2.7): ethanol + 2 oxidized cytochrome cL = acetaldehyde + 2 reduced cytochrome cL
   note: natural substrates, protein
   ids: KEGG R09127; BRENDA BS449899
- 2,4,6-trichlorophenol monooxygenase (EC 1.14.14.173): 2,4,6-trichlorophenol + FADH2 + O2 = 2,6-dichloro-1,4-benzoquinone + Cl- + FAD + H2O
   note: chlorophenol 4-monooxygenase; natural substrates
   ids: KEGG R05449; MetaCyc RXN-20721; BRENDA BR53070
- 2-aminobenzenesulfonate 2,3-dioxygenase (EC 1.14.12.14): 2-aminobenzenesulfonate + NADH + H+ + O2 = 2,3-dihydroxybenzenesulfonate + NH3 + NAD+
   note: natural substrates
   ids: KEGG R05156; MetaCyc 2ASDOSALCAL-RXN; BRENDA BR593
- terephthalate 1,2-dioxygenase (EC 1.14.12.15): terephthalate + NADH + H+ + O2 = (1R,6S)-dihydroxycyclohexa-2,4-diene-1,4-dicarboxylate + NAD+
   note: natural substrates
   ids: KEGG R05148; MetaCyc 1.14.12.15-RXN; BRENDA BR594,BS2759
- no enzyme assigned: Terephthalate + H2O <=> Benzoate + Carbonic acid
   note: terephthalate decarboxylase; natural substrates
   ids: KEGG R07835
- 3-hydroxyphenylacetate 6-hydroxylase (EC 1.14.13.63): 3-hydroxyphenylacetate + NADPH + H+ + O2 = 2,5-dihydroxyphenylacetate + NADP+ + H2O
   note: NADH (see R02515); natural substrates
   ids: KEGG R02517; MetaCyc 1.14.13.63-RXN; BRENDA BR661
- 2-furoate-CoA ligase (EC 6.2.1.31): ATP + 2-furoate + CoA = AMP + diphosphate + 2-furoyl-CoA
   note: natural substrates
   ids: KEGG R02986; MetaCyc 2-FUROATE--COA-LIGASE-RXN; BRENDA BR84
- phosphoenolpyruvate carboxykinase (GTP) (EC 4.1.1.32) [Homo sapiens PCK1, PCK2; Mus musculus Pck1, Pck2]; phosphoenolpyruvate carboxykinase (ATP) (EC 4.1.1.49) [Saccharomyces cerevisiae S288C PCK1; Escherichia coli K-12 pckA; Arabidopsis thaliana PCK1, PCK2; Bacillus subtilis subsp. subtilis str. 168 pckA]: ITP + oxaloacetate = IDP + phosphoenolpyruvate + CO2
   note: natural substrates
   ids: KEGG R00726; MetaCyc RXN-12481; SABIO-RK 583; BRENDA BS1402
- no enzyme assigned; succinate-CoA ligase (GDP-forming) (EC 6.2.1.4) [Homo sapiens SUCLG1, SUCLG2; Mus musculus Suclg1, Suclg2]: ITP + Succinate + CoA <=> IDP + Orthophosphate + Succinyl-CoA
   note: natural substrates
   ids: KEGG R00727; MetaCyc RXN-12511
- asparaginase (EC 3.5.1.1) [Homo sapiens ASRGL1, ASPG; Mus musculus Asrgl1, Aspg; Saccharomyces cerevisiae S288C ASP3-1, ASP3-2, ASP3-3, ASP3-4, ASP1; Escherichia coli K-12 ansA, ansB; Bacillus subtilis subsp. subtilis str. 168 ansA, ansZ]; amidase (EC 3.5.1.4) [Saccharomyces cerevisiae S288C AMD2; Arabidopsis thaliana AMI1, At4g34880]; formamidase (EC 3.5.1.49); nitrilase (EC 3.5.5.1) [Arabidopsis thaliana NIT1, NIT2, NIT3, NIT4]: acrylamide + H2O = acrylic acid + NH3
   note: natural substrates
   ids: KEGG R05551; MetaCyc R311-RXN; SABIO-RK 5156; BRENDA BS140520
- penicillin amidase (EC 3.5.1.11) [Bacillus subtilis subsp. subtilis str. 168 yxeI]; amidase (EC 3.5.1.4) [Saccharomyces cerevisiae S288C AMD2; Arabidopsis thaliana AMI1, At4g34880]; mandelamide amidase (EC 3.5.1.86); no enzyme assigned: 2-Phenylacetamide + H2O <=> Phenylacetic acid + Ammonia
   note: natural substrates
   ids: KEGG R02540; MetaCyc RXN-12492; SABIO-RK 2459; BRENDA BS140522
- haloalkane dehalogenase (EC 3.8.1.5): 1,2-dichloroethane + H2O = 2-chloroethanol + chloride
   note: natural substrates
   ids: KEGG R05284; MetaCyc DHLAXANAU-RXN; BRENDA BS165579
- nitrilase (EC 3.5.5.1) [Arabidopsis thaliana NIT1, NIT2, NIT3, NIT4]; Arylacetonitrilase (EC 3.5.5.5); Aliphatic nitrilase (EC 3.5.5.7): Acrylonitrile + 2 H2O <=> Acrylic acid + Ammonia
   note: The enzyme preferentially hydrolyses aliphatic nitriles, some of which are apparently not substrates for other known nitrilases (EC 3.5.5.1). Substrates include crotononitrile, acrylonitrile and glutaronitrile.  This reaction is different from EC 3.5.5.1 in that the substrates for this reaction must be aliphatic. ; natural substrates
   ids: KEGG R05358; MetaCyc R309-RXN; BRENDA BS18111
- cyanide hydratase (EC 4.2.1.66); nitrile hydratase (EC 4.2.1.84): acrylonitrile + H2O = 2-propenoic acid amide
   note: natural substrates
   ids: KEGG R05379; MetaCyc R310-RXN; BRENDA BS363331
- mandelate racemase (EC 5.1.2.2): p-hydroxy-D-mandelate = p-hydroxy-L-mandelate
   note: natural substrates
   ids: KEGG R04161; MetaCyc HYDROXY-MANDELATE-RACEMASE-RXN; BRENDA BS186625
-  (EC 4.2.1); cyclohexa-1,5-dienecarbonyl-CoA hydratase (EC 4.2.1.100): cyclohex-1-ene-1-carbonyl-CoA + H2O = 2-hydroxycyclohexane-1-carbonyl-CoA
   note: BadK; natural substrates
   ids: KEGG R05600; MetaCyc R266-RXN; BRENDA BS186637
- cyclohex-1-ene-1-carbonyl-CoA dehydrogenase (EC 1.3.8.10): cyclohex-1-ene-1-carbonyl-CoA + electron-transfer flavoprotein = cyclohex-1,5-diene-1-carbonyl-CoA + reduced electron-transfer flavoprotein
   note: natural substrates, protein
   ids: KEGG R09252; BRENDA BR50781
-  (EC 4.2.1); lactoyl-CoA dehydratase (EC 4.2.1.54): acrylyl-CoA + H2O = lactoyl-CoA
   note: natural substrates
   ids: KEGG R02963; MetaCyc RXN-781; BRENDA BS18742
- 3-hydroxybutyryl-CoA dehydrogenase (EC 1.1.1.157) [Bacillus subtilis subsp. subtilis str. 168 mmgB]; 3-hydroxy-2-methylbutyryl-CoA dehydrogenase (EC 1.1.1.178) [Homo sapiens HSD17B10; Mus musculus Hsd17b10]; 3-hydroxyacyl-CoA dehydrogenase (EC 1.1.1.35) [Homo sapiens EHHADH, HSD17B10, HADH; Mus musculus Ehhadh, Hsd17b10, Hadh; Escherichia coli K-12 fadB, fadJ; Arabidopsis thaliana AIM1, MFP2; Bacillus subtilis subsp. subtilis str. 168 fadN]; acetoacetyl-CoA reductase (EC 1.1.1.36): (S)-3-hydroxybutyryl-CoA + NAD+ = acetoacetyl-CoA + NADH
   note: natural substrates
   ids: KEGG R01975; MetaCyc RXN-11662; SABIO-RK 2018; BRENDA BS188053
- alcohol dehydrogenase (EC 1.1.1.1) [Homo sapiens ADH1A, ADH1B, ADH1C, ADH6, ADH7, ADH5; Mus musculus Adh1, Adh7, Adh5; Saccharomyces cerevisiae S288C ADH1, ADH2, ADH3, ADH4, ADH5, SFA1; Escherichia coli K-12 yiaY, adhE, adhP, eutG, frmA; Arabidopsis thaliana ADH1, At1g22430, At1g22440, At1g32780, At1g64710, At4g22110, At5g24760, At5g42250, ADH2]; L-iditol 2-dehydrogenase (EC 1.1.1.14) [Homo sapiens SORD; Mus musculus Sord; Bacillus subtilis subsp. subtilis str. 168 gutB]; 3-methylbutanal reductase (EC 1.1.1.265) [Saccharomyces cerevisiae S288C GRE2]; glycerol dehydrogenase (EC 1.1.1.6) [Escherichia coli K-12 gldA]; lactaldehyde reductase (EC 1.1.1.77) [Escherichia coli K-12 fucO]; glycerol-3-phosphate dehydrogenase (NAD+) (EC 1.1.1.8) [Homo sapiens GPD1L, GPD1; Mus musculus Gpd1l, Gpd1; Saccharomyces cerevisiae S288C GPD1, GPD2; Arabidopsis thaliana DHAPRD, GLY1, At3g07690, GPDHC1]: ethylene glycol + NAD+ = glycolaldehyde + NADH + H+
   note: natural substrates
   ids: KEGG R01781; MetaCyc GLYCOLALDREDUCT-RXN; SABIO-RK 1874; BRENDA BS188645
- no enzyme assigned; cholesterol oxidase (EC 1.1.3.6): cholesterol + O2 = cholest-4-en-3-one + H2O2
   note: natural substrates
   ids: KEGG R01459; MetaCyc CHOLESTEROL-OXIDASE-RXN; BRENDA BS188843
- aldehyde dehydrogenase (NAD+) (EC 1.2.1.3) [Homo sapiens ALDH1A1, ALDH1B1, ALDH3A2, ALDH3B2, ALDH7A1, ALDH9A1, ALDH2; Mus musculus Aldh1a1, Aldh1a7, Aldh1b1, Aldh3a2, Aldh3b2, Aldh3b3, Aldh7a1, Aldh9a1, Aldh2; Saccharomyces cerevisiae S288C ALD2, ALD3, HFD1; Arabidopsis thaliana ALDH22A1, ALDH2B4, ALDH2B7, ALDH2C4, ALDH3F1, ALDH3H1, ALDH3I1, ALDH7B4; Bacillus subtilis subsp. subtilis str. 168 ywdH, aldX, dhaS, aldY]; aldehyde dehydrogenase (NADP+) (EC 1.2.1.4) [Saccharomyces cerevisiae S288C ALD5, ALD6; Escherichia coli K-12 aldB]; aldehyde dehydrogenase [NAD(P)+] (EC 1.2.1.5) [Homo sapiens ALDH3A1, ALDH3B1; Mus musculus Aldh3a1, Aldh3b1; Saccharomyces cerevisiae S288C ALD4]; fluoroacetaldehyde dehydrogenase (EC 1.2.1.69): monochloroacetaldehyde + NAD+ + H2O = monochloroacetate + NADH
   note: natural substrates
   ids: KEGG R05286; MetaCyc ALDXANAU-RXN; SABIO-RK 4895; BRENDA BS231504
- methane monooxygenase (soluble) (EC 1.14.13.25); alkene monooxygenase (EC 1.14.13.69): ethene + NADH + O2 = epoxyethane + NAD+ + H2O
   note: natural substrates
   ids: KEGG R05444; MetaCyc RXN-17580; BRENDA BS288419_WOP,BS461593
- carboxymethylenebutenolidase (EC 3.1.1.45) [Saccharomyces cerevisiae S288C YDL086W; Escherichia coli K-12 ysgA]; no enzyme assigned: cis-3-chloro-2-methyldienelactone + H2O = 3-chloro-2-methylmaleylacetate
   note: natural substrates
   ids: KEGG R09220; MetaCyc RXN-10107; BRENDA BS364270,BS364271
- alkaline phosphatase (EC 3.1.3.1) [Homo sapiens ALPP, ALPI, ALPG, ALPL; Mus musculus Iap, Alpg, Alpl; Saccharomyces cerevisiae S288C PHO8; Escherichia coli K-12 phoA; Bacillus subtilis subsp. subtilis str. 168 phoB, phoA, phoD]; histidinol-phosphatase (EC 3.1.3.15) [Saccharomyces cerevisiae S288C HIS2; Escherichia coli K-12 hisB; Arabidopsis thaliana HISN7; Bacillus subtilis subsp. subtilis str. 168 hisK]; protein-serine/threonine phosphatase (EC 3.1.3.16) [Homo sapiens CDC14A, CDC14B, CDC14C, CDKN3, CTDNEP1, CPPED1, CTDP1, CTDSP1, CTDSP2, CTDSPL, CTDSPL2, DUSP13A; Mus musculus Cdc14a, Cdc14b, Cdkn3, Ctdnep1, Cpped1, Ctdp1, Ctdsp1, Ctdsp2, Ctdspl, Ctdspl2, Dusp13a, Dusp13b; Saccharomyces cerevisiae S288C FCP1, NEM1, PTC6, SIT4, GLC7, PPH21, PPH22, PPG1, CNA1, CMP2, PTC1, PTC2; Escherichia coli K-12 pphA, pphB, pphC; Arabidopsis thaliana AHK4, BSL1, BSL2, BSL3, BSU1, CPL1, CPL2, CPL3, CPL4, CPL5, PHS1, DSPTP1B; Bacillus subtilis subsp. subtilis str. 168 prpC, spoIIE]; acid phosphatase (EC 3.1.3.2) [Homo sapiens ACP7, ACP5, ACP1, ACP2, ACP3; Mus musculus Acp7, Acp5, Acp1, Acp2, Acp3; Saccharomyces cerevisiae S288C PHO3, PHO5, PHO11, PHO12, DIA3, LTP1; Escherichia coli K-12 aphA; Arabidopsis thaliana PAP10, PAP11, PAP12, PAP13, PAP15, PAP17, PAP18, PAP19, PAP20, PAP21, PAP22, PAP23]; phosphoglycerate phosphatase (EC 3.1.3.20); 4-phytase (EC 3.1.3.26); N-acylneuraminate-9-phosphatase (EC 3.1.3.29) [Homo sapiens NANP; Mus musculus Nanp]; phosphoserine phosphatase (EC 3.1.3.3) [Homo sapiens PSPH; Mus musculus Psph; Saccharomyces cerevisiae S288C SER2; Escherichia coli K-12 serB; Arabidopsis thaliana IPSP, PSP; Bacillus subtilis subsp. subtilis str. 168 araL, serB, rsbP, rsbU, rsbX]; protein-tyrosine-phosphatase (EC 3.1.3.48) [Homo sapiens CDC14A, CDC14B, CDC14C, CDKN3, DUSP13A, DUSP13B, DUSP10, DUSP12, DUSP14, DUSP15, DUSP16, DUSP18; Mus musculus Cdc14a, Cdc14b, Cdkn3, Dusp13a, Dusp13b, Dusp10, Dusp12, Dusp14, Dusp15, Dusp18, Dusp19, Dusp1; Saccharomyces cerevisiae S288C CDC14, YER134C, MIH1, MSG5, OCA1, OCA6, LTP1, PPS1, PTP1, PTP2, PTP3, YVH1; Escherichia coli K-12 etp, wzb; Arabidopsis thaliana CDC25, PHS1, DSPTP1B, DSPTP1, EYA, IBR5, MKP1, PTEN1, PTEN2A, PTEN2B, PTP1, RLPH2; Bacillus subtilis subsp. subtilis str. 168 yfkJ, ywqE]; phosphoethanolamine/phosphocholine phosphatase (EC 3.1.3.75) [Homo sapiens PHOSPHO1, ALPL; Mus musculus Phospho1, Alpl]; 3-phytase (EC 3.1.3.8) [Bacillus subtilis subsp. subtilis str. 168 phy]: O-phosphoserine + H2O = serine + phosphate
   note: see R02853 (D-form); natural substrates
   ids: KEGG R00582; MetaCyc RXN0-5114; SABIO-RK 10330,983; BRENDA BS364502
- inositol-1,4-bisphosphate 1-phosphatase (EC 3.1.3.57) [Homo sapiens BPNT1, INPP1; Mus musculus Bpnt1, Inpp1; Arabidopsis thaliana SAL1, SAL2, SAL3, SAL4]; 3'(2'),5'-bisphosphate nucleotidase (EC 3.1.3.7) [Homo sapiens BPNT1, BPNT2; Mus musculus Bpnt1, Bpnt2; Saccharomyces cerevisiae S288C MET22; Escherichia coli K-12 cysQ; Arabidopsis thaliana SAL1, SAL2, SAL3, SAL4, AHL, At4g05090; Bacillus subtilis subsp. subtilis str. 168 nrnA]; no enzyme assigned: 3'-phosphoadenosine 5'-phosphosulfate + H2O = adenosine 5'-phosphosulfate + phosphate
   note: natural substrates
   ids: KEGG R00508; MetaCyc R163-RXN; SABIO-RK 937; BRENDA BS364594
-  (EC 3.5.4); N-isopropylammelide isopropylaminohydrolase (EC 3.5.4.42);  (EC 3.5.99): N-ethylammelide + H2O = cyanuric acid + ethylamine
   note: natural substrates
   ids: KEGG R05573; MetaCyc R467-RXN; BRENDA BS367871
- Muconate cycloisomerase (EC 5.5.1.1); Chloromuconate cycloisomerase (EC 5.5.1.7): 3-methyl-cis,cis-muconate = 4-methylmuconolactone
   note: natural substrates
   ids: KEGG R05300; MetaCyc RXN-10081; BRENDA BS368799
- Muconate cycloisomerase (EC 5.5.1.1): 3-Methyl-cis,cis-muconate = beta-Methylmuconolactone
   note: natural substrates
   ids: KEGG R09229; BRENDA BS1239
- aryl-aldehyde dehydrogenase (EC 1.2.1.29); aldehyde dehydrogenase [NAD(P)+] (EC 1.2.1.5) [Homo sapiens ALDH3A1, ALDH3B1; Mus musculus Aldh3a1, Aldh3b1; Saccharomyces cerevisiae S288C ALD4]: p-isopropylbenzaldehyde + NAD+ + H2O = p-isopropylbenzoate + NADH + H+
   note: This is a specific substrate instance of the generic reaction EC 1.2.1.29.; natural substrates
   ids: KEGG R05235; MetaCyc RXN-663; BRENDA BS374125_WOP
- aryldialkylphosphatase (EC 3.1.8.1) [Homo sapiens PON1, PON3; Mus musculus Pon1, Pon3]: parathion + H2O = 4-nitrophenol + diethyl thiophosphate
   note: natural substrates
   ids: KEGG R05421; MetaCyc ARYLDIALKYL-PHOSPHATASE-RXN; BRENDA BS380695
- unspecific monooxygenase (EC 1.14.14.1) [Homo sapiens CYP1A1, CYP1A2, CYP1B1, CYP26C1, CYP2A7, CYP2A13, CYP2C8, CYP2C9, CYP2C18, CYP2C19, CYP2D7, CYP2E1; Mus musculus Cyp1a1, Cyp1a2, Cyp1b1, Cyp2c37, Cyp2c38, Cyp2c39, Cyp2c54, Cyp2c55, Cyp26c1, Cyp2a4, Cyp2a5, Cyp2a12; Arabidopsis thaliana CYP86A2, CYP86A4, CYP86A7, CYP86A8; Bacillus subtilis subsp. subtilis str. 168 cypB, cypD]: Parathion + [Reduced NADPH---hemoprotein reductase] + Oxygen <=> Paraoxon + [Oxidized NADPH---hemoprotein reductase] + Sulfur + H2O
   note: The product sulfur is reactive (e.g. forming hydrodisulfide with cysteine residue); natural substrates, generic, protein
   ids: KEGG R05259
- no enzyme assigned: Parathion + 3 Reduced acceptor <=> Aminoparathion + 3 Acceptor + 2 H2O
   note: unclear reaction; natural substrates, generic
   ids: KEGG R05346
- atrazine chlorohydrolase (EC 3.8.1.8);  (EC 3.5.4); no enzyme assigned: 2-amino-6-(N-ethylamino)-4-hydroxy-1,3,5-triazine + H2O = 6-(ethylamino)-1,3,5-triazine-2,4-diol + NH3
   note: natural substrates
   ids: KEGG R05574; MetaCyc R464-RXN; BRENDA BS395431
-  (EC 3.1.1); carboxylesterase (EC 3.1.1.1) [Homo sapiens CES1, CES2, CES3, CES5A, OVCA2; Mus musculus Ces1c, Ces1d, Ces1e, Ces1f, Ces1, Ces3a, Ces3b, Ces5a, Ovca2; Escherichia coli K-12 frsA; Arabidopsis thaliana CXE11, CXE12, CXE13, CXE16, CXE17, CXE18, CXE1, CXE20, CXE2, CXE3, CXE4, CXE5; Bacillus subtilis subsp. subtilis str. 168 est, nap, ybfK]; gluconolactonase (EC 3.1.1.17) [Homo sapiens RGN; Mus musculus Rgn]; 1,4-lactonase (EC 3.1.1.25); quorum-quenching N-acyl-homoserine lactonase (EC 3.1.1.81) [Homo sapiens PON1, PON2, PON3; Mus musculus Pon1, Pon2, Pon3]; monoterpene epsilon-lactone hydrolase (EC 3.1.1.83): epsilon-caprolactone + H2O = 6-hydroxyhexanoic acid
   note: natural substrates
   ids: KEGG R03751; MetaCyc 6-HEXANOLIDE-HYDROLYSIS-RXN; BRENDA BS400913